Organism: Homo sapiens
Source: miRTarBase
Content: experimentally tested microRNA to target interactions; genes are those of the organism named

Repressed targets with strong evidence (40):
- ABCC1 (ATP binding cassette subfamily C member 1 (ABCC1 blood group)): Luciferase reporter assay, Western blotting, qRT-PCR (site CUAACGGCUAACCCUGGACCUGGAACUGUAGGGCCAGGGG); PMID 31750616
- ACTC1 (actin alpha cardiac muscle 1): Luciferase reporter assay (site GUGCAAACAUUAUUGUACAUAUG, GUGCAAACAUCAUUGUACAUAUG); PMID 27139165
- ADGRL4 (adhesion G protein-coupled receptor L4): Luciferase reporter assay, Western blot (site UUUAUGCUAUAGGAACUGUAGA , UUUAUGCUAUAGGAACUACCAA); Luciferase reporter assay, Western blot; PMID 26449464
- ATP7A (ATPase copper transporting alpha): Luciferase reporter assay, qRT-PCR, Western blotting; PMID 31839712
- BCL2 (BCL2 apoptosis regulator): Luciferase reporter assay, qRT-PCR, Western blot (site CUUAAGACAUGUAUCACUGUAGA, AUUACGACAUGUA UCAAUGCA TA); PMID 27244080
- BMPR1A (bone morphogenetic protein receptor type 1A): Luciferase reporter assay, qRT-PCR, Immunoprecipitaion (IP) (site UGUACAUACAUUCAUACUGUAGA//UGUACAUACAUUCAUACUGUAGA); PMID 38851743
- CTNNB1 (catenin beta 1): Luciferase reporter assay, Western blotting, Microarray, Immunohistochemistry (IHC), Immunofluorescence, ChIP-seq, qRT-PCR, in vivo gain/loss-of-function experiments; PMID 32641995
- CXCR4 (C-X-C motif chemokine receptor 4): ChIP-seq, Flow, Immunohistochemistry, In situ hybridization, Luciferase reporter assay, Microarray, Northern blot, qRT-PCR, Western blot (site CUUAAGACGUGAUUUUGCUGUAGA); Immunohistochemistry, In situ hybridization, Luciferase reporter assay, qRT-PCR, Western blot; ChIP-seq, Flow, Immunohistochemistry, In situ hybridization, Luciferase reporter assay, Microarray, Northern blot, qRT-PCR, Western blot; PMID 21925125, 24318902, 34070538
- DVL1 (dishevelled segment polarity protein 1): Luciferase reporter assay, Western blotting, Microarray, Immunohistochemistry (IHC), ChIP-seq, qRT-PCR, in vivo gain/loss-of-function experiments; PMID 32641995
- FAM162A (family with sequence similarity 162 member A): Luciferase reporter assay; PMID 24333693
- FOS (Fos proto-oncogene, AP-1 transcription factor subunit): qRT-PCR, Western blot (site UAGCUAUAUCCAUGUACUGUAGU); qRT-PCR, Western blot (site UUCCCUAGAGGGUUCCUGUAGAC, UAGCUAUAUCCAUGUACUGUAGU); qRT-PCR, Western blot, luciferasereporterassay, microarray, chip-seq; PMID 23001723, 27668889, 32641995, 34249000
- HDGF (heparin binding growth factor): Luciferase reporter assay, Western blotting, Immunohistochemistry (IHC), qRT-PCR; PMID 32194674
- HOXA9 (homeobox A9): Luciferase reporter assay, Western blotting, qRT-PCR, Immunoprecipitaion (IP) (site AACCGCCAUUGGGCUACUGUAGA); PMID 35800618
- HRAS (HRas proto-oncogene, GTPase): Luciferase reporter assay; PMID 24158791
- IGF1R (insulin like growth factor 1 receptor): Luciferase reporter assay (site UUACCAGUUUCAAUCACUGUAGA, UUACCAGUUUCAAUCACCAUAGA); Luciferase reporter assay, Western blot, qRT-PCR (site UUACCAGUUUCAAUCACUGUAGA); Luciferase reporter assay, Western blot (site AGAGAUG, ACUGUAG); PMID 22580051, 24942287, 26097570
- JUN (Jun proto-oncogene, AP-1 transcription factor subunit): ChIP-seq, Flow, Luciferase reporter assay, qRT-PCR, Western blot (site CAAACUGCAAUAGAGACUGUAGA, CAAACUGCAAUAGAGUGACAUCA); ChIP-seq, Flow, Luciferase reporter assay, qRT-PCR, Western blot, microarray; PMID 25499265, 32641995, 34249000
- KRAS (KRas proto-oncogene, GTPase): Luciferase reporter assay, Western blotting, Microarray, Immunohistochemistry (IHC), Immunofluorescence, ChIP-seq, qRT-PCR, in vivo gain/loss-of-function experiments; PMID 32641995
- MAD2L1 (mitotic arrest deficient 2 like 1): Luciferase reporter assay, Western blotting, qRT-PCR; PMID 33204298
- MCL1 (MCL1 apoptosis regulator, BCL2 family member): Immunohistochemistry, Luciferase reporter assay, qRT-PCR, Western blot; Immunohistochemistry, Luciferase reporter assay, qRT-PCR, Western blot (site GAAUUCAUUAAUUUACUGUAUG); PMID 23557151, 23551751
- MET (MET proto-oncogene, receptor tyrosine kinase): Immunofluorescence, Luciferase reporter assay, qRT-PCR, Western blot (site CUGUAG, CCAGCG); PMID 26497851
- MMP11 (matrix metallopeptidase 11): Luciferase reporter assay, Microarray, qRT-PCR, Western blot; PMID 27355528
- NFKB1 (nuclear factor kappa B subunit 1): Luciferase reporter assay; PMID 24158791
- NOTCH1 (notch receptor 1): Luciferase reporter assay, Wstern blot; Luciferase reporter assay, qRT-PCR, Western blot (site ACAUGAGGAACUGUAG, GCAUGAGUAGCUAUCG); Luciferase reporter assay, qRT-PCR, Western blot (site UGAUCUACAUGAGGAACUGUAGA); Luciferase reporter assay, Wstern blot, qRT-PCR, Western blot; PMID 24885920, 27738333, 26299922, 33247610, 32913469
- NR5A2 (nuclear receptor subfamily 5 group A member 2): Luciferase reporter assay, qRT-PCR, Western blot; PMID 24204738
- OIP5 (Opa interacting protein 5): Luciferase reporter assay, qRT-PCR, Western blot (site  TTAAATGTCAGTTT, TTAAAGCGGCGTTT); PMID 27916718
- PDE4D (phosphodiesterase 4D): Immunoblot, Luciferase reporter assay, qRT-PCR (site ACUGUAGA); Luciferase reporter assay, Western blotting (site UUUUUUGACACAAACUGUAGA); PMID 27383270, 37794118
- PIK3CA (phosphatidylinositol-4,5-bisphosphate 3-kinase catalytic subunit alpha): Luciferase reporter assay; PMID 24158791
- PMP22 (peripheral myelin protein 22): Luciferase reporter assay, qRT-PCR; PMID 32174796
- RAP1B (RAP1B, member of RAS oncogene family): Luciferase reporter assay, Western blot, qRT-PCR (site UUCAGGCUUCUGCAGCUGUAGAU); Luciferase reporter assay, Western blot, qRT-PCR, PAR-CLIP; PMID 24942287, 33061972
- RHOT1 (ras homolog family member T1): Luciferase reporter assay; PMID 24158791
- ROCK2 (Rho associated coiled-coil containing protein kinase 2): Luciferase reporter assay, Western blot, qRT-PCR (site AACUAAGACA--G--ACUGUAGAU); PMID 24942287
- SMARCA4 (SWI/SNF related BAF chromatin remodeling complex subunit ATPase 4): Northern blot, qRT-PCR, Western blot (site GGCCCCAGUCACUGUAGU, GGCCCCAGUCAACAGAGC); PMID 27605510
- SOX9 (SRY-box transcription factor 9): Immunohistochemistry (IHC), Luciferase reporter assay, Western blotting (site CCCTCCCAGCCCCA); PMID 32343928
- TCF4 (transcription factor 4): Luciferase reporter assay, Western blotting, Microarray, Immunohistochemistry (IHC), Immunofluorescence, qRT-PCR, in vivo gain/loss-of-function experiments; PMID 32641995
- TMPO (thymopoietin): Luciferase reporter assay, Western blotting, qRT-PCR (site UUUUAAAAAUGUAUUACUGUAGA); PMID 31516562
- TPD52 (tumor protein D52): Luciferase reporter assay, qRT-PCR, Western blot (site UAAAAUGAUACUGUAGA, UAAAAUGAUGAAACUCU); PMID 27785063
- WNT1 (Wnt family member 1): Luciferase reporter assay, Western blot; PMID 25529604
- YTHDF1 (YTH N6-methyladenosine RNA binding protein F1): PAR-CLIP, luciferasereporterassay, westernblotting, qrt-pcr; PMID 33708621
- ZEB1 (zinc finger E-box binding homeobox 1): Luciferase reporter assay, Western blotting, Microarray, Immunohistochemistry (IHC), Immunofluorescence, ChIP-seq, qRT-PCR, in vivo gain/loss-of-function experiments; PMID 32641995
- ZHX2 (zinc fingers and homeoboxes 2): Luciferase reporter assay; PMID 24158791

Weak evidence from CLASH, PMID 23622248 (2):
- RPS26 (ribosomal protein S26)
- TGS1 (trimethylguanosine synthase 1)

Weak evidence from HITS-CLIP, PMID 19536157 (2):
FNBP4, KCNQ5

Weak evidence from HITS-CLIP, PMID 23313552 (7):
CHD9, FBXL18, KLF10, MLEC, NCR3LG1, PTGFRN, UHMK1

Weak evidence from HITS-CLIP, PMID 23824327 (5):
- CTTNBP2NL (CTTNBP2 N-terminal like)
- DCAF4L1 (DDB1 and CUL4 associated factor 4 like 1)
- DUSP22 (dual specificity phosphatase 22)
- SYT5 (synaptotagmin 5)
- ZBTB26 (zinc finger and BTB domain containing 26)

Weak evidence from PAR-CLIP, PMID 20371350 (5):
ARHGAP32, HMGB2, PAGR1, RREB1, SRPK1

Weak evidence from PAR-CLIP, PMID 21572407 (6):
HSP90AA1, MARCHF9, SLC39A6, STAMBP, TENT2, TNPO1

Weak evidence from PAR-CLIP, PMID 22012620 (8):
BCL2L15, CCT5, GLP2R, MRTFB, NANOGNB, PDE4DIP, TMPRSS12, ZNF431

Weak evidence from PAR-CLIP, PMID 22100165 (3):
- HOOK1 (hook microtubule tethering protein 1)
- TCF12 (transcription factor 12)
- ZNF480 (zinc finger protein 480)

Weak evidence from PAR-CLIP, PMID 22291592 (3):
- ADAMTS17 (ADAM metallopeptidase with thrombospondin type 1 motif 17)
- EPGN (epithelial mitogen)
- DERL1 (derlin 1)

Weak evidence from PAR-CLIP, PMID 23446348 (5):
CLIC4, LCOR, PEX5L, RPS23, USP6NL

Weak evidence from PAR-CLIP, PMID 23592263 (21):
PDZD8 KSR2 PGAM4 TNRC6A FAABTP DDX6 SPATA13 TAF1D SGPL1 CIAPIN1 KCND3 TMC7 KPNA2 SUGT1 SPRY4 ZNF367 TMED7 GABARAP CAND1 HNRNPF IPPK

Weak evidence from PAR-CLIP, PMID 24398324 (4):
ZBTB34, ABL2, BTG2, LRATD2

Weak evidence from PAR-CLIP, PMID 26701625 (3):
- DCBLD2 (discoidin, CUB and LCCL domain containing 2)
- KLHL36 (kelch like family member 36)
- PSME3 (proteasome activator subunit 3)

Weak evidence from PAR-CLIP, PMID 27292025 (5):
B3GALNT2, CFAP298, RAP2C, SLC25A6, TAF13

microRNA: hsa-miR-139-5p
